A tailoring enzyme of natural product biosynthesis.

Previously referenced retired MIBiG ID BGC0003093.

Reaction 1: acetylation
  C[C@@H]1CC(O)=C2C(=O)c3c(O)cccc3O[C@]2(CO)[C@@H]1O => CC(=O)OC[C@]12Oc3cccc(O)c3C(=O)C1=C(O)C[C@@H](C)[C@H]2OC(C)=O [intermediate]
  reaction SMARTS: [#6:1]\[#6@:2]1-[#6@@:20](\[#8:21])-[#6@:17]2(/[#6:18]-[#8:19])-[#6:6](-[#6:7](-[#6:9]3:[#6:15](-[#8:16]-2):[#6:14]:[#6:13]:[#6:12]:[#6:10]:3-[#8:11])=[#8:8])=[#6:4](-[#8:5])-[#6:3]-1>>[#6:1]\[#6@:2]1-[#6@@:20](\[#8:21]-[#6](=[#8])-[#6])-[#6@:17]2(/[#6:18]-[#8:19]-[#6](=[#8])-[#6])-[#6:6](-[#6:7](-[#6:9]3:[#6:15](-[#8:16]-2):[#6:14]:[#6:13]:[#6:12]:[#6:10]:3-[#8:11])=[#8:8])=[#6:4](-[#8:5])-[#6:3]-1
  evidence: Heterologous expression; doi:10.1021/acs.orglett.2c01050
Reaction 2: reduction
  Cc1cc(O)c2c(c1)C(=O)c1cccc(O)c1C2=O => Cc1cc(O)c2c(c1)C(O)c1cccc(O)c1C2=O [intermediate]
  reaction SMARTS: [#6:1]-[#6:2]1:[#6:8]:[#6:7]2-[#6:9](-[#6:11]3:[#6:17](-[#6:18](=[#8:19])-[#6:6]:2:[#6:4](-[#8:5]):[#6:3]:1):[#6:15](-[#8:16]):[#6:14]:[#6:13]:[#6:12]:3)=[#8:30]>>[#6:1]-[#6:2]1:[#6:8]:[#6:7]2-[#6:9](-[#6:11]3:[#6:17](-[#6:18](=[#8:19])-[#6:6]:2:[#6:4](-[#8:5]):[#6:3]:1):[#6:15](-[#8:16]):[#6:14]:[#6:13]:[#6:12]:3)-[#8]
  evidence: Heterologous expression; doi:10.1021/acs.orglett.2c01050
Reaction 3: reduction
  Cc1cc(O)c2c(c1)C(=O)c1cc(O)cc(O)c1C2=O => Cc1cc(O)c2c(O)c3c(c(O)c2c1)CC(O)=CC3=O [intermediate]
  reaction SMARTS: [#6:1]-[#6:2]1:[#6:8]:[#6:7]2-[#6:9](-[#6:11]3:[#6:18](-[#6:19](=[#8:20])-[#6:6]:2:[#6:4](-[#8:5]):[#6:3]:1):[#6:16](-[#8:17]):[#6:15]:[#6:13](-[#8:14]):[#6:12]:3)=[#8:10]>>[#6:1]-[#6:2]1:[#6:8]:[#6:7]2-[c:9](=[c:11]3-[c:18](=[c:19](-[#8:20])-[#6:6]:2:[#6:4](-[#8:5]):[#6:3]:1)-[#6:16](=[#8:17])-[#6:15]=[#6:13](-[#8:14])-[#6:12]-3)-[#8:10]
  evidence: Heterologous expression; doi:10.1021/acs.orglett.2c01050

References: doi:10.1021/acs.orglett.2c01050

The enzyme is PhoK, Reductase (MITE MITE0000161; genpept UPG58740.1).